Starch metabolism in Thermotoga maritima MSB8
Subsystem of Published model T_Maritima, a genome-scale metabolic model of Thermotoga maritima MSB8. It holds 3 reactions and 2 genes.
The model file names no subsystems; reactions are grouped by the subsystem or pathway that their identifiers have in BiGG, VMH, KEGG or MetaCyc, so a group may be only a fragment of its pathway.

- amylose (n=300 repeat units, alpha-1,4-glc) + 199 H2O -> 100 D-Glucose + 100 Maltose in the extracellular. amylose hydrolysis by alpha-1,4-amylase, encoded by TM_1840.
- 499 H2O + starch n=1200 repeat units (300 repeat units amylose, 900 repeat units amylopectin, corresponds to potatoe starch) -> 100 D-Glucose + 100 Maltose + 300 Maltotriose in the extracellular. starch hydrolysis by alpha-1,4-amylase and alpha-1,6 pullulanase, encoded by TM_1840 and TM_1845.
- 399 H2O + pullulan (n=1200 repeat units, alpha-1,4 and alph-1,6 bounds) -> 400 Maltotriose in the extracellular. pullulane hydrolysis by alpha-1,6 pullulanase and ?, encoded by TM_1845.

Genes: TM_1840, TM_1845